Reaction catalysed:
- a 1,2-diacyl-sn-glycerol 3-diphosphate + H2O = a 1,2-diacyl-sn-glycero-3-phosphate + phosphate + H(+)
Rhea reactions: a 1,2-diacyl-sn-glycerol 3-diphosphate + H2O = a 1,2-diacyl-sn-glycero-3-phosphate + phosphate + H(+) (RHEA:27449)
Pathways recorded on its proteins:
- Lipid metabolism; phospholipid metabolism (10)
- Phospholipid metabolism; phosphatidylglycerol biosynthesis; phosphatidylglycerol from CDP-diacylglycerol (4)

Swiss-Prot proteins (17 in 12 organisms):
- Cavia porcellus (Guinea pig): PLPP1 (O88956)
- Escherichia coli (strain K12): pgpB (P0A924)
- Escherichia coli O157:H7: pgpB (P0A925)
- Haemophilus influenzae (strain ATCC 51907 / DSM 11121 / KW20 / Rd): pgpB (P44570)
- Homo sapiens (Human): PLPP1 (O14494), PLPP4 (Q5VZY2), PLPP5 (Q8NEB5)
- Mus musculus (Mouse): Plpp1 (Q61469), Plpp4 (Q0VBU9), Plpp5 (Q3UMZ3)
- Rattus norvegicus (Rat): Plpp1 (O08564)
- Saccharomyces cerevisiae (strain ATCC 204508 / S288c) (Baker's yeast): DPP1 (Q05521), LPP1 (Q04396)
- Schizosaccharomyces pombe (strain 972 / ATCC 24843) (Fission yeast): dpp1 (Q9UUA6)
- Shigella flexneri: pgpB (P0A926)
- Sus scrofa (Pig): PLPP1 (P60588)
- Xenopus laevis (African clawed frog): plpp5 (Q6GQ62)

This is EC 3.6.1.75, diacylglycerol diphosphate phosphatase.
Other names: DGPP phosphatase; DGPP phosphohydrolase; pyrophosphate phosphatase
Class: Hydrolases (EC 3.-.-.-) > Acting on acid anhydrides (EC 3.6.-.-) > In phosphorus-containing anhydrides (EC 3.6.1.-)
Comments:
- The bifunctional enzyme catalyzes the dephosphorylation of diacylglycerol diphosphate to phosphatidate and the subsequent dephosphorylation of phosphatidate to diacylglycerol (cf. EC 3.1.3.4).
- It regulates intracellular levels of diacylglycerol diphosphate and phosphatidate, phospholipid molecules believed to play a signaling role in stress response.
- The phosphatase activity of the bifunctional enzyme is Mg(2+)-independent and N-ethylmaleimide-insensitive and is distinct from the Mg(2+)-dependent and N-ethylmaleimide-sensitive enzyme EC 3.1.3.4.
- The diacylglycerol pyrophosphate phosphatase activity in Saccharomyces cerevisiae is induced by zinc depletion, by inositol supplementation, and when cells enter the stationary phase.
- Formerly EC 3.1.3.81.
